Curated chemical-gene interactions, Comparative Toxicogenomics Database
Organism: organism not stated

Interactions in context:
- the compound affects the folding of [APP protein alternative form binds to APP protein alternative form] (PMID 22940640)
- the compound affects the folding of [MAPT protein binds to MAPT protein] (PMID 24191153)
- the compound inhibits the reaction [MAPT protein binds to and affects the folding of MAPT protein] (PMID 21785188)

Compound: fulvic acid (MeSH C005023)
